Curated chemical-gene interactions, Comparative Toxicogenomics Database (part 3 of 4)
Organism: Homo sapiens

- the compound promotes the reaction [Tretinoin results in increased expression of ITGAM protein] (PMID 20945414)
- the compound inhibits the reaction [GW 4064 results in decreased expression of ITGB3 protein] (PMID 38216027)
- the compound inhibits the reaction [Curcumin inhibits the reaction [Tetradecanoylphorbol Acetate results in increased expression of JUNB protein]] (PMID 17148446)
- the compound inhibits the reaction [KAT5 protein results in increased acetylation of and results in increased degradation of SRSF2 protein] (PMID 21157427)
- the compound inhibits the reaction [sodium arsenite results in decreased expression of KAT5 protein] (PMID 28837777)
- the compound inhibits the reaction [Arsenic Trioxide results in increased degradation of KCNH2 protein] (PMID 28521025)
- the compound inhibits the reaction [[SOD1 protein results in increased susceptibility to Thimerosal] which results in decreased expression of KCNIP3 protein] (PMID 30503815)
- the compound inhibits the reaction [SP2509 results in decreased stability of KDM1A protein] (PMID 29581250)
- the compound inhibits the reaction [Testosterone results in increased expression of KLK2 mRNA] (PMID 12376534)
- the compound affects the reaction [Diacetyl affects the expression of and affects the ubiquitination of KRT5 protein] (PMID 32112875)
- the compound inhibits the reaction [10-(octyloxy)decyl-2-(trimethylammonium)ethyl phosphate results in decreased expression of LAT2 protein] (PMID 23001822)
- the compound inhibits the reaction [TGFB1 protein results in decreased expression of LPIN1 protein] (PMID 27345520)
- [the compound co-treated with Sirolimus] results in decreased degradation of MAF1 protein (PMID 31645432)
- the compound results in increased ubiquitination of and results in decreased degradation of MAF1 protein (PMID 31645432)
- the compound inhibits the reaction [trovafloxacin results in increased expression of and results in increased lipidation of MAP1LC3B protein] (PMID 33609687)
- MAP1LC3B protein affects the reaction [the compound results in increased phosphorylation of NFKBIA protein] (PMID 24085292)
- the compound inhibits the reaction [Arsenic Trioxide promotes the reaction [Ethacrynic Acid results in decreased expression of MCL1 protein]] (PMID 23082001)
- the compound inhibits the reaction [Arsenic Trioxide results in decreased expression of MCL1 protein] (PMID 32305283)
- the compound inhibits the reaction [arsenite results in decreased expression of MCL1 protein] (PMID 17553788)
- the compound inhibits the reaction [Clofarabine promotes the reaction [Resveratrol results in decreased expression of MCL1 protein]] (PMID 25408576)
- the compound inhibits the reaction [Cycloheximide results in decreased expression of MCL1 protein] (PMID 24924397, 25408576)
- the compound inhibits the reaction [Daunorubicin results in decreased expression of MCL1 protein] (PMID 34963561)
- the compound inhibits the reaction [Metformin results in decreased expression of MCL1 protein] (PMID 38479708)
- the compound inhibits the reaction [NVP-BKM120 results in decreased expression of MCL1 protein] (PMID 38479708)
- the compound inhibits the reaction [Quercetin results in decreased expression of MCL1 protein] (PMID 21750559, 21933852, 23353698)
- the compound inhibits the reaction [[Resveratrol co-treated with Clofarabine] results in decreased expression of MCL1 protein] (PMID 24924397)
- the compound inhibits the reaction [Resveratrol promotes the reaction [Clofarabine results in decreased expression of MCL1 protein]] (PMID 25408576)
- the compound inhibits the reaction [Sirolimus inhibits the reaction [[[sodium arsenite results in increased abundance of Arsenic] which co-treated with Benzo(a)pyrene] results in increased expression of MCL1 protein]] (PMID 32802178)
- the compound inhibits the reaction [[Sorafenib co-treated with PRKN protein] results in decreased expression of MCL1 protein] (PMID 28673964)
- the compound inhibits the reaction [USP7 protein affects the reaction [[[sodium arsenite results in increased abundance of Arsenic] which co-treated with Benzo(a)pyrene] results in increased expression of MCL1 protein]] (PMID 32802178)
- the compound inhibits the reaction [[WEHI-539 co-treated with venetoclax] results in decreased expression of MCL1 protein] (PMID 35561756)
- the compound inhibits the reaction [Wortmannin inhibits the reaction [[[sodium arsenite results in increased abundance of Arsenic] which co-treated with Benzo(a)pyrene] results in increased expression of MCL1 protein]] (PMID 32802178)
- the compound promotes the reaction [[Resveratrol co-treated with Clofarabine] results in increased expression of MCL1 protein] (PMID 24924397)
- the compound promotes the reaction [Etoposide promotes the reaction [MDM2 protein binds to TOP2A protein]] (PMID 17575151)
- the compound inhibits the reaction [Tamoxifen results in increased degradation of MGMT protein] (PMID 17597106)
- the compound inhibits the reaction [TNF protein results in increased activity of MMP9 protein] (PMID 24613819)
- the compound inhibits the reaction [TNF protein results in increased expression of MMP9 mRNA] (PMID 24613819)
- the compound promotes the reaction [butein results in decreased expression of MMP9 protein] (PMID 20696233)
- the compound inhibits the reaction [Cycloheximide results in decreased expression of MTERF3 protein] (PMID 35904214)
- the compound inhibits the reaction [Arsenic Trioxide results in increased degradation of MTHFD1 protein] (PMID 28265077)
- [the compound co-treated with Chloroquine] results in increased expression of MTTP protein (PMID 34516972)
- the compound inhibits the reaction [5-(4-ethylbenzylidene)-2-thioxothiazolidin-4-one inhibits the reaction [STK11 mutant form results in increased expression of MYC protein]] (PMID 24793789)
- the compound inhibits the reaction [deguelin results in decreased expression of MYC protein] (PMID 21472727)
- the compound inhibits the reaction [Drugs, Chinese Herbal results in decreased expression of MYC protein] (PMID 28548306)
- the compound inhibits the reaction [lobetyolin results in decreased expression of MYC protein] (PMID 34075790)
- the compound inhibits the reaction [nickel sulfate results in increased degradation of MYC protein] (PMID 20046830)
- the compound promotes the reaction [Tretinoin results in decreased expression of MYC protein] (PMID 20945414)
- the compound inhibits the reaction [Resveratrol results in decreased expression of NANOG protein] (PMID 23651583)
- the compound inhibits the reaction [Tretinoin results in increased degradation of NCOA3 protein] (PMID 16456540)
- the compound results in increased stability of and results in increased expression of NCOR1 protein (PMID 15857753)
- the compound results in increased stability of and results in increased expression of NCOR2 protein (PMID 15857753)
- the compound inhibits the reaction [NDFIP1 protein results in decreased expression of SLC6A3 protein] (PMID 26300475)
- the compound promotes the reaction [Glucose results in increased expression of NFE2L1 protein] (PMID 33838154)
- Glucose promotes the reaction [the compound results in increased expression of NFE2L1 protein] (PMID 33838154)
- Metformin inhibits the reaction [the compound results in increased expression of NFE2L1 protein] (PMID 33838154)
- 2-tert-butyl-4-quinone inhibits the reaction [the compound results in increased ubiquitination of NFE2L2 protein] (PMID 28645578)
- 2-tert-butylhydroquinone inhibits the reaction [the compound results in increased ubiquitination of NFE2L2 protein] (PMID 28645578)
- [the compound co-treated with Hemin] results in increased expression of and affects the localization of NFE2L2 protein (PMID 33434570)
- the compound inhibits the reaction [Dichlorodiphenyl Dichloroethylene results in decreased expression of NFE2L2 mRNA] (PMID 25263748)
- the compound inhibits the reaction [Dichlorodiphenyl Dichloroethylene results in decreased expression of NFE2L2 protein] (PMID 25263748)
- the compound inhibits the reaction [Homocysteine results in decreased phosphorylation of and results in decreased expression of NFE2L2 protein] (PMID 22964297)
- the compound promotes the reaction [Glucose results in increased expression of NFE2L2 protein] (PMID 33838154)
- the compound promotes the reaction [NFE2L2 protein binds to NQO1 promoter] (PMID 30186748)
- the compound promotes the reaction [sulforaphane results in increased expression of NFE2L2 protein] (PMID 22019695)
- the compound results in increased expression of and affects the localization of NFE2L2 protein (PMID 33434570)
- the compound results in increased expression of and results in increased stability of and results in increased ubiquitination of NFE2L2 protein (PMID 20722399)
- the compound results in increased localization of and results in increased activity of NFE2L2 protein (PMID 18550526)
- Curcumin inhibits the reaction [Cycloheximide inhibits the reaction [the compound results in increased expression of NFE2L2 protein]] (PMID 34758851)
- cyanoginosin LR inhibits the reaction [the compound results in increased ubiquitination of NFE2L2 protein] (PMID 20722399)
- Cycloheximide inhibits the reaction [the compound results in increased expression of NFE2L2 protein] (PMID 34758851)
- hydroquinone inhibits the reaction [the compound results in increased ubiquitination of NFE2L2 protein] (PMID 28645578)
- Metformin inhibits the reaction [the compound results in increased expression of NFE2L2 protein] (PMID 33838154)
- quinone inhibits the reaction [the compound results in increased ubiquitination of NFE2L2 protein] (PMID 28645578)
- the compound inhibits the reaction [Tetradecanoylphorbol Acetate results in increased activity of [NFKB1 protein binds to RELA protein]] (PMID 14527959)
- the compound results in decreased activity of [NFKB1 protein binds to RELA protein] (PMID 16026644)
- [the compound co-treated with TNF protein] results in increased phosphorylation of NFKBIA protein (PMID 12883408)
- the compound inhibits the reaction [evodiamine results in increased phosphorylation of and results in increased degradation of NFKBIA protein] (PMID 20005289)
- the compound inhibits the reaction [osthol results in decreased phosphorylation of and results in decreased degradation of NFKBIA protein] (PMID 22503731)
- the compound inhibits the reaction [[Tetradecanoylphorbol Acetate co-treated with Ionomycin] results in increased degradation of NFKBIA protein] (PMID 15477007)
- the compound inhibits the reaction [TNF protein results in increased degradation of NFKBIA protein] (PMID 11698246, 24085292)
- the compound promotes the reaction [Deoxycholic Acid results in increased phosphorylation of NFKBIA protein] (PMID 17644113)
- the compound results in increased phosphorylation of and results in increased degradation of NFKBIA protein (PMID 24085292)
- TNF protein affects the reaction [[the compound co-treated with Thiopental] affects the phosphorylation of NFKBIA protein] (PMID 12883408)
- the compound promotes the reaction [NGLY1 protein binds to UBXN1 protein] (PMID 15362974)
- the compound inhibits the reaction [Arsenic Trioxide results in decreased expression of NOTCH1 protein] (PMID 24801890, 31597699)
- the compound inhibits the reaction [triptonide results in increased degradation of NOTCH1 protein] (PMID 31866380)
- [the compound co-treated with Hemin] results in increased expression of NQO1 mRNA (PMID 33434570)
- [the compound co-treated with Hemin] results in increased expression of NQO1 protein (PMID 33434570)
- the compound inhibits the reaction [6-(4-chlorophenyl)imidazo(2,1-b)(1,3)thiazole-5-carbaldehyde O-(3,4-dichlorobenzyl)oxime affects the localization of NR1I3 protein] (PMID 24224465)
- the compound inhibits the reaction [6-(4-chlorophenyl)imidazo(2,1-b)(1,3)thiazole-5-carbaldehyde O-(3,4-dichlorobenzyl)oxime results in increased activity of NR1I3 protein modified form] (PMID 24224465)
- the compound inhibits the reaction [Diethylhexyl Phthalate results in increased activity of NR1I3 protein modified form] (PMID 24224465)
- the compound inhibits the reaction [Phenobarbital affects the localization of NR1I3 protein] (PMID 24224465)
- the compound inhibits the reaction [SRC protein binds to NR1I3 protein] (PMID 24224465)
- the compound inhibits the reaction [Dexamethasone results in increased degradation of NR3C1 protein] (PMID 20619282)
- the compound inhibits the reaction [3-deazaneplanocin results in increased degradation of NSD2 protein] (PMID 32001260)
- the compound inhibits the reaction [TH5487 inhibits the reaction [TGFB1 protein results in increased expression of OGG1 protein]] (PMID 35654123)
- the compound promotes the reaction [TGFB1 protein results in increased expression of OGG1 protein] (PMID 35654123)
- the compound inhibits the reaction [Paraquat results in increased sulfation of and results in increased oxidation of PARK7 protein] (PMID 26409479)
- PARK7 protein results in decreased susceptibility to the compound (PMID 18331584)
- the compound inhibits the reaction [Arsenic Trioxide results in decreased expression of PIN1 protein] (PMID 30093655)
- the compound promotes the reaction [15-deoxy-delta(12,14)-prostaglandin J2 results in increased activity of PPARG protein] (PMID 15707588)
- the compound promotes the reaction [Alitretinoin results in increased activity of PPARG protein] (PMID 15707588)
- the compound inhibits the reaction [TGFB1 protein results in decreased expression of PPM1A protein] (PMID 39197814)
- the compound inhibits the reaction [Cycloheximide results in decreased expression of PPP1R15A protein] (PMID 29109149)
- the compound affects the reaction [[PRDX1 protein affects the susceptibility to sodium arsenite] which affects the expression of SLC2A3 protein] (PMID 38067110)
- the compound inhibits the reaction [Deoxycholic Acid results in increased expression of PRKCB protein] (PMID 17644113)
- the compound promotes the reaction [NSC606985 results in increased activity of and results in increased cleavage of PRKCD protein] (PMID 19662097)
- Glutathione inhibits the reaction [the compound results in increased phosphorylation of PRKCD protein] (PMID 15707588)
- the compound inhibits the reaction [PRKN protein results in decreased expression of SLC11A2 protein alternative form] (PMID 20089134)
- Tretinoin affects the reaction [the compound affects the expression of PRKN protein alternative form] (PMID 28688199)
- [PSEN1 protein affects the susceptibility to the compound] affects the reaction [Cycloheximide results in decreased expression of RBPJ protein] (PMID 22302987)
- the compound inhibits the reaction [sodium arsenite results in increased expression of PSMB5 mRNA] (PMID 32301004)
- the compound promotes the reaction [sodium arsenite results in decreased expression of PSMB5 protein] (PMID 32301004)
- [sodium arsenite co-treated with the compound] results in decreased expression of PSMB5 mRNA (PMID 32301004)
- sodium arsenite promotes the reaction [the compound results in decreased expression of PSMB5 mRNA] (PMID 32301004)
- the compound promotes the reaction [VCP protein binds to UBXN1 protein binds to PSMD4 protein] (PMID 15362974)
- 4-tosylcyclonovobiocic acid promotes the reaction [the compound results in decreased degradation of PTGES3 protein] (PMID 19118525)
- the compound inhibits the reaction [TNF protein results in increased secretion of PTGS2 protein] (PMID 11230753)
- the compound inhibits the reaction [Curcumin inhibits the reaction [Mitomycin results in increased expression of RAD51 protein]] (PMID 21810436)
- the compound inhibits the reaction [[Mitomycin co-treated with Curcumin] results in decreased expression of RAD51 mRNA] (PMID 21810436)
- the compound inhibits the reaction [[Arsenic Trioxide co-treated with PD 173074] results in decreased expression of RAF1 protein] (PMID 27794399)
- the compound inhibits the reaction [[Arsenic Trioxide co-treated with PD 173074] results in decreased expression of RAF1 protein modified form] (PMID 27794399)
- the compound inhibits the reaction [Tretinoin results in decreased expression of RARA protein] (PMID 24819975)
- the compound inhibits the reaction [Tretinoin results in increased degradation of RARA protein] (PMID 20945414)
- the compound inhibits the reaction [palbociclib results in decreased expression of RBL1 protein] (PMID 20100483)
- palbociclib promotes the reaction [the compound results in increased ubiquitination of RBL1 protein] (PMID 20100483)
- Cycloheximide inhibits the reaction [the compound results in increased expression of RBPJ protein] (PMID 22302987)
- Acetylcysteine inhibits the reaction [the compound results in increased activity of RELA protein] (PMID 18457675)
- the compound inhibits the reaction [CIGB-552 peptide results in decreased expression of RELA protein] (PMID 23401744)
- the compound inhibits the reaction [[Cisplatin promotes the reaction [RELA protein binds to TP63 protein alternative form]] which results in increased degradation of TP63 protein alternative form] (PMID 21088498)
- the compound inhibits the reaction [Deoxycholic Acid results in increased localization of RELA protein] (PMID 17644113)
- the compound inhibits the reaction [(+)-JQ1 compound affects the localization of RELA protein] (PMID 23686307)
- the compound inhibits the reaction [trimethyltin chloride affects the localization of RELA protein] (PMID 23423712)
- SB 203580 inhibits the reaction [the compound results in increased activity of RELA protein] (PMID 18457675)
- the compound inhibits the reaction [SMURF1 protein results in increased degradation of RHOB protein] (PMID 30587574)
- the compound inhibits the reaction [sodium arsenite results in decreased expression of RHOB protein] (PMID 31140275)
- the compound inhibits the reaction [RNF168 protein results in decreased expression of RHOC protein] (PMID 34873829)
- the compound results in increased expression of and results in increased ubiquitination of RICTOR protein (PMID 25897075)
- the compound inhibits the reaction [2-hydroxy-3-(5-((morpholin-4-yl)methyl)pyridin-2-yl)-1H-indole-5-carbonitrile inhibits the reaction [Estrogens deficiency results in decreased degradation of RNF144B protein]] (PMID 29724995)
- the compound inhibits the reaction [2-hydroxy-3-(5-((morpholin-4-yl)methyl)pyridin-2-yl)-1H-indole-5-carbonitrile results in increased degradation of RNF144B protein] (PMID 29724995)
- the compound inhibits the reaction [Lithium Chloride inhibits the reaction [Estrogens deficiency results in decreased degradation of RNF144B protein]] (PMID 29724995)
- the compound inhibits the reaction [Lithium Chloride results in increased degradation of RNF144B protein] (PMID 29724995)
- the compound inhibits the reaction [Ro 31-8220 results in decreased stability of RNF187 protein] (PMID 25851810)
- the compound inhibits the reaction [RNF31 protein inhibits the reaction [Lipopolysaccharides results in increased expression of TNFAIP3 protein]] (PMID 34416243)
- Sirolimus promotes the reaction [the compound results in decreased phosphorylation of RPS6KB1 protein] (PMID 31645432)
- [Alitretinoin co-treated with the compound] affects the localization of RXRA protein (PMID 17170071)
- the compound inhibits the reaction [Alitretinoin results in increased degradation of RXRA protein] (PMID 17170071)
- the compound inhibits the reaction [Tetradecanoylphorbol Acetate results in decreased degradation of RXRA protein] (PMID 12970875)
- the compound results in increased stability of and results in increased expression of RXRA protein (PMID 15707588)
- the compound inhibits the reaction [Tobacco Smoke Pollution results in decreased expression of SCARB1 protein] (PMID 22442701)
- the compound inhibits the reaction [sodium arsenite results in decreased expression of SLBP protein] (PMID 25266719)
- the compound inhibits the reaction [Resveratrol results in decreased expression of SLC10A2 protein] (PMID 24498857)
- the compound inhibits the reaction [lobetyolin results in decreased expression of SLC1A5 protein] (PMID 34075790)
- the compound inhibits the reaction [Cisplatin results in increased degradation of SLC31A1 protein] (PMID 17108132)
- the compound inhibits the reaction [Zinc results in increased degradation of SLC39A4 protein] (PMID 17202136)
- [the compound results in decreased degradation of SLCO1B1 protein mutant form] which binds to and results in increased uptake of estrone sulfate (PMID 31254566)
- the compound inhibits the reaction [Glucose deficiency results in increased degradation of SOD1 protein] (PMID 17309078)
- the compound inhibits the reaction [sodium arsenite results in decreased expression of SOD1 protein] (PMID 32301004)
- the compound promotes the reaction [sodium arsenite results in increased expression of SOD1 mRNA] (PMID 32301004)
- [sodium arsenite co-treated with the compound] results in increased expression of SOD1 protein (PMID 32301004)
- sodium arsenite inhibits the reaction [the compound results in decreased expression of SOD1 protein] (PMID 32301004)
- the compound inhibits the reaction [Tetradecanoylphorbol Acetate results in increased activity of SOD2 protein] (PMID 12161520)
- the compound inhibits the reaction [Tetradecanoylphorbol Acetate results in increased expression of SOD2 mRNA] (PMID 12161520)
- [the compound results in decreased degradation of SRY protein mutant form] which results in increased expression of SOX9 mRNA (PMID 27576690)
- the compound inhibits the reaction [5-(4-((6-(allyloxy)-2,5,7,8-tetramethylchroman-2-yl)methoxy)-3-methoxybenzylidene)thiazolidine-2,4-dione results in decreased expression of SP1 protein] (PMID 17409431)
- the compound inhibits the reaction [Daunorubicin results in decreased expression of SP1 protein] (PMID 34963561)
- the compound inhibits the reaction [Diethylhexyl Phthalate results in decreased expression of SP3 protein] (PMID 25068794)
- the compound inhibits the reaction [[Arsenic Trioxide co-treated with PD 173074] results in decreased expression of SRC protein] (PMID 27794399)
- SRY protein mutant form promotes the reaction [the compound results in increased expression of SRY protein modified form] (PMID 27576690)
- the compound promotes the reaction [Tretinoin results in increased expression of and results in increased phosphorylation of STAT1 protein] (PMID 20945414)
- the compound promotes the reaction [Tretinoin results in increased expression of STAT1 mRNA] (PMID 20945414)
- the compound inhibits the reaction [Tretinoin results in increased activity of STS protein] (PMID 16178010)
- 2-methyl-2H-pyrazole-3-carboxylic acid (2-methyl-4-o-tolylazophenyl)amide inhibits the reaction [[TNF protein co-treated with alpinetin co-treated with the compound] results in increased ubiquitination of SUV39H1 protein] (PMID 31676321)
- the compound inhibits the reaction [[TNF protein co-treated with alpinetin] results in decreased expression of SUV39H1 protein] (PMID 31676321)
- [TNF protein co-treated with 6-formylindolo(3,2-b)carbazole co-treated with the compound] results in increased ubiquitination of SUV39H1 protein (PMID 31676321)
- [TNF protein co-treated with alpinetin co-treated with the compound] results in increased ubiquitination of SUV39H1 protein (PMID 31676321)
- [TNF protein co-treated with Sirolimus co-treated with the compound] results in increased ubiquitination of SUV39H1 protein (PMID 31676321)
- the compound inhibits the reaction [5-(4-((6-(allyloxy)-2,5,7,8-tetramethylchroman-2-yl)methoxy)-3-methoxybenzylidene)thiazolidine-2,4-dione results in decreased expression of TAF1 protein] (PMID 17409431)
- the compound inhibits the reaction [Troglitazone results in decreased expression of TFAM mRNA] (PMID 20860658)
- the compound inhibits the reaction [Amiodarone results in decreased expression of TG protein] (PMID 25295624)
- the compound inhibits the reaction [tolfenamic acid results in decreased expression of TGFBR1 protein] (PMID 31381904)
- the compound inhibits the reaction [hydroquinone results in increased expression of TNF protein] (PMID 23288922)
- the compound inhibits the reaction [TNF protein results in increased expression of VCAM1 mRNA] (PMID 11698246)
- the compound inhibits the reaction [TNF protein results in increased expression of VCAM1 protein] (PMID 11698246)
- the compound inhibits the reaction [TNF protein results in increased expression of VEGFA mRNA] (PMID 24613819)
- the compound inhibits the reaction [TNF protein results in increased secretion of VEGFA protein] (PMID 24613819)
- the compound inhibits the reaction [[Ascorbic Acid co-treated with Zinc Acetate co-treated with motexafin gadolinium] results in decreased expression of TP53 protein] (PMID 20530418)
- the compound inhibits the reaction [Capsaicin results in increased degradation of TP53 protein] (PMID 19699254)
- the compound inhibits the reaction [Chlorpyrifos results in decreased expression of TP53 protein] (PMID 27993609)
- the compound inhibits the reaction [sodium arsenite results in increased degradation of TP53 protein mutant form] (PMID 21454520)
- the compound inhibits the reaction [[Zinc Sulfate co-treated with prolinedithiocarbamate] results in decreased expression of TP53 protein] (PMID 18951928)
- the compound results in decreased degradation of and results in increased expression of TP53 protein (PMID 27129209)

Compound: benzyloxycarbonylleucyl-leucyl-leucine aldehyde (MeSH C072553)
